RHEA:32987: a 1-acyl-sn-glycero-3-phospho-(1D-myo-inositol) + H2O = sn-glycero-3-phospho-1D-myo-inositol + a fatty acid + H(+)

Left side:
- a 1-acyl-sn-glycero-3-phospho-(1D-myo-inositol) [1-acyl-sn-glycero-3-phospho-1D-myo-inositol(1−)]: CHEBI:64771; formula C10H17O12PR, charge -1; SMILES *C(=O)OC[C@@H](O)COP(=O)([O-])O[C@@H]1[C@H](O)[C@H](O)[C@@H](O)[C@H](O)[C@H]1O
- H2O [water]: CHEBI:15377; formula H2O, charge 0; SMILES O
Right side:
- sn-glycero-3-phospho-1D-myo-inositol [1-(sn-glycero-3-O-phosphonato)-1D-myo-inositol]: CHEBI:58444; formula C9H18O11P, charge -1; SMILES O=P([O-])(OC[C@H](O)CO)O[C@@H]1[C@H](O)[C@H](O)[C@@H](O)[C@H](O)[C@H]1O
- a fatty acid [fatty acid anion]: CHEBI:28868; formula CO2R, charge -1; SMILES *C(=O)[O-]
- H(+) [hydron]: CHEBI:15378; formula H, charge 1; SMILES [H+]
Reaction SMILES (left to right): *C(=O)OC[C@@H](O)COP(=O)([O-])O[C@@H]1[C@H](O)[C@H](O)[C@@H](O)[C@H](O)[C@H]1O.[H]O[H]>>O=P([O-])(OC[C@H](O)CO)O[C@@H]1[C@H](O)[C@H](O)[C@@H](O)[C@H](O)[C@H]1O.*C(=O)[O-].[H+]
Status: approved, chemically balanced.
Gene Ontology function: GO:0120561 phosphatidylinositol lysophospholipase A1 activity
General form of 1 reaction(s):
- 1-(9Z-octadecenoyl)-sn-glycero-3-phospho-(1D-myo-inositol) + H2O = sn-glycero-3-phospho-1D-myo-inositol + (9Z)-octadecenoate + H(+) (RHEA:44588)

Enzymes curated in Swiss-Prot (1 proteins, 1 organisms):
- Saccharomyces cerevisiae (strain ATCC 204508 / S288c) (Baker's yeast): PLB1, Lysophospholipase 1 (P39105; physiological direction left-to-right; experimental; PMID:10497163)

Literature: PMID:10497163
